Regulon: Lp_2742 regulon
Organism: Lactobacillus brevis ATCC 367
Source: RegPrecise 3
Regulator type: Transcription factor
Size: 3 genes in 1 operons
Method: comparative genomics reconstruction; positions are relative to the first gene's start codon
Biological process: Multidrug efflux; Multidrug resistance
Regulator family: GntR/Others
Regulator locus tag: LVIS_0389
Regulog: Lp_2742 - Lactobacillaceae

Regulated operons:
- lp_2739-lp_2740-lp_2742. Site: TTAATTACACAAGTAACTAA at -46 (score 6.7). Genes: lp_2739 (LVIS_0387): Predicted antimicrobial peptide ABC transporter, ATP-binding protein; lp_2740 (LVIS_0388): Predicted antimicrobial peptide ABC transporter, permease protein; lp_2742 (LVIS_0389): Transcriptional regulator, GntR family.
